4-amino-4-deoxy-beta-L-arabinose-lipid A biosynthesis in Yersinia pseudotuberculosis serotype O:3 (strain YPIII)

Class: Lipopolysaccharide metabolism

Member: Undecaprenyl phosphate-alpha-4-amino-4-deoxy-L-arabinose arabinosyl transferase, gene arnT (YPK_1835), UniProt B1JJ32, EC 2.4.2.43
  4-amino-4-deoxy-alpha-L-arabinopyranosyl di-trans,octa-cis-undecaprenyl phosphate + lipid IVA = lipid IIA + di-trans,octa-cis-undecaprenyl phosphate.
  Location: Cell inner membrane; Multi-pass membrane protein
  Function: Catalyzes the transfer of the L-Ara4N moiety of the glycolipid undecaprenyl phosphate-alpha-L-Ara4N to lipid A. The modified arabinose is attached to lipid A and is required for resistance to polymyxin and cationic antimicrobial peptides.
  Evidence for the pathway: by sequence model
